# ZMYM3
Organism: Homo sapiens
Identifier: Q14202
Protein name: Zinc finger MYM-type protein 3

Regulation collected from pathway and interaction resources:
- CDK2 (Cyclin-dependent kinase 2) acts on ZMYM3 [HPRD, NetworKIN, PhosphoSite, iPTMnet; PMID 17570479]
- Signalling regulators without a cited paper, each acts on ZMYM3: CDK1 [HPRD, PhosphoSite, iPTMnet]
- Signalling regulators without a cited paper, each activates ZMYM3: CDK4, CLK2, PRKAA2, RPS6KA4, STK17A, WEE1 [PhosphoNetworks, Wang]; DYRK1B [Wang]
- Phosphorylation at Thr826 by CDK1 [HPRD, PhosphoSite]; CDK2 [HPRD, PhosphoSite]

Intercellular roles and location: intracellular